[Thyroglobulin]-L-tyrosine
KEGG compound C16733

Properties:
- Formula: C10H10N2O3R2

Reactions:
- L-Tyrosyl-tRNA(Tyr) <=> [Thyroglobulin]-L-tyrosine (R08519)
- [Thyroglobulin]-L-tyrosine + Iodine <=> [Thyroglobulin]-3-iodo-L-tyrosine + Hydroiodic acid (R08520, EC 1.11.1.8)

Comment:
- Generic compound in reaction hierarchy

Cross-references:
- PubChem: 96023257
